Dietary Carbohydrates
Homo sapiens, Comparative Toxicogenomics Database, MeSH D004040

Dietary Carbohydrates results in decreased expression of mRNA:
- ABHD2, AKR1A1, AMIGO2, BTBD7, CA4, CCDC12, CCND2, CD34, CHST10, CRTAP, CSNK2A1, CWC27, DDR1, DDX17, EIF1, ELL2, ENO1, FAM89A, FDFT1, FTH1P5, FXR1, GAS7, GLG1, GOLGA2, H3-3B, IGFBP5, INSR, KLC1, KLHL23, LGALS1, LIPE, MRPL55, MRPS30, MTDH, MTMR12, PAIP1, PDXDC1, PELO, PEX16, PGRMC2, PLXNB2, POLD4, PPIG, PPP1R12B, RAB18, RAB6B, SCAF11, SDC2, SFRP1, SLC25A6, SYNCRIP, TCEAL1, TCF25, TCF7L2, TFE3, TMEM214, TNFRSF1A, TRARG1, TWIST2, UBA2, VAPB, WDR45B, WIPI2, YAF2, ZBTB4, ZNF791 (PMID 17490981)
- CXCL8, IL6 (PMID 12533503)

Dietary Carbohydrates results in increased expression of mRNA:
- ADAMTS1, AKAP8L, APOLD1, ARL6IP6, ATP1B3, BLNK, C2CD5, CARD8, CCL18, CD86, CNDP2, COPS9, CTBP2, CYP1B1, DDX5, DUSP6, EIF4E, EWSR1, FABP5, GALNT2, HSPA1B, HSPA8, HSPE1, IER5, IL10RA, KLF4, KPNA2, LGMN, MAN2A1, MBNL2, MKNK2, MSX1, MYO1E, NACC2, NBPF1, NDFIP2, NDUFC1, NID1, NSMCE3, PIK3C2B, PLEKHB2, PRDX6, PRINS, QTRT2, RSRP1, SAMHD1, SGK1, SLC40A1, SMOC2, SRGAP2C, STRN, TCIM, TIA1, TIMP3, TMX1, ZNF443, ZNF573 (PMID 17490981)

Dietary Carbohydrates results in decreased expression of protein:
- IL10, IL1RN, IL6 (PMID 12533503)

Interactions in context:
- [Dietary Carbohydrates co-treated with Acetaminophen] results in decreased expression of BNIP3 mRNA (PMID 17093179)
- [Dietary Carbohydrates co-treated with Acetaminophen] results in increased expression of CD14 mRNA (PMID 17093179)
- [Dietary Carbohydrates co-treated with Acetaminophen] results in decreased expression of CD2 mRNA (PMID 17093179)
- [Dietary Carbohydrates co-treated with Acetaminophen] results in decreased expression of CD69 mRNA (PMID 17093179)
- [Dietary Carbohydrates co-treated with Acetaminophen] results in increased expression of CD93 mRNA (PMID 17093179)
- [Dietary Carbohydrates co-treated with Acetaminophen] results in increased expression of DAPK1 mRNA (PMID 17093179)
- [Dietary Carbohydrates co-treated with Acetaminophen] results in increased expression of DDIT4 mRNA (PMID 17093179)
- [Dietary Carbohydrates co-treated with Acetaminophen] results in increased expression of DHRS9 mRNA (PMID 17093179)
- [Dietary Carbohydrates co-treated with Acetaminophen] results in increased expression of GAA mRNA (PMID 17093179)
- [Dietary Carbohydrates co-treated with Acetaminophen] results in increased expression of GYG1 mRNA (PMID 17093179)
- [Dietary Carbohydrates co-treated with Acetaminophen] results in decreased expression of GZMA mRNA (PMID 17093179)
- [Dietary Carbohydrates co-treated with Acetaminophen] results in increased expression of HAL mRNA (PMID 17093179)
- [Dietary Fats co-treated with Dietary Carbohydrates] results in increased expression of IL1B mRNA (PMID 21289251)
- [Resveratrol co-treated with Plant Extracts] inhibits the reaction [[Dietary Fats co-treated with Dietary Carbohydrates] results in increased expression of IL1B mRNA] (PMID 21289251)
- [Resveratrol co-treated with Polyphenols] inhibits the reaction [[Dietary Fats co-treated with Dietary Carbohydrates] results in increased expression of IL1B mRNA] (PMID 21289251)
- [Dietary Carbohydrates co-treated with Acetaminophen] results in increased expression of IMPDH1 mRNA (PMID 17093179)
- [Dietary Fats co-treated with Dietary Carbohydrates] affects the expression of INS protein (PMID 22551950)
- [Dietary Fats co-treated with Dietary Carbohydrates] results in increased expression of KEAP1 protein (PMID 21289251)
- [Resveratrol co-treated with Plant Extracts] inhibits the reaction [[Dietary Fats co-treated with Dietary Carbohydrates] results in increased expression of KEAP1 protein] (PMID 21289251)
- [Resveratrol co-treated with Polyphenols] inhibits the reaction [[Dietary Fats co-treated with Dietary Carbohydrates] results in increased expression of KEAP1 protein] (PMID 21289251)
- [Dietary Carbohydrates co-treated with Acetaminophen] results in decreased expression of KLRD1 mRNA (PMID 17093179)
- [Dietary Carbohydrates co-treated with Acetaminophen] results in decreased expression of KLRF1 mRNA (PMID 17093179)
- [Dietary Carbohydrates co-treated with Acetaminophen] results in decreased expression of LDHB mRNA (PMID 17093179)
- [Dietary Carbohydrates co-treated with Acetaminophen] results in decreased expression of LEF1 mRNA (PMID 17093179)
- [Dietary Fats co-treated with Dietary Carbohydrates] affects the expression of LIPE protein (PMID 22551950)
- [Dietary Carbohydrates co-treated with Acetaminophen] results in decreased expression of MAL mRNA (PMID 17093179)
- [Dietary Carbohydrates co-treated with Acetaminophen] results in decreased expression of MOAP1 mRNA (PMID 17093179)
- [Dietary Fats co-treated with Dietary Carbohydrates] results in increased expression of NCF1 protein (PMID 21289251)
- [Resveratrol co-treated with Plant Extracts] inhibits the reaction [[Dietary Fats co-treated with Dietary Carbohydrates] results in increased expression of NCF1 protein] (PMID 21289251)
- [Resveratrol co-treated with Polyphenols] inhibits the reaction [[Dietary Fats co-treated with Dietary Carbohydrates] results in increased expression of NCF1 protein] (PMID 21289251)
- [Dietary Fats co-treated with Dietary Carbohydrates] results in decreased activity of NFE2L2 protein (PMID 21289251)
- [Resveratrol co-treated with Plant Extracts] inhibits the reaction [[Dietary Fats co-treated with Dietary Carbohydrates] results in decreased activity of NFE2L2 protein] (PMID 21289251)
- [Resveratrol co-treated with Polyphenols] inhibits the reaction [[Dietary Fats co-treated with Dietary Carbohydrates] results in decreased activity of NFE2L2 protein] (PMID 21289251)
- [Dietary Carbohydrates co-treated with Acetaminophen] results in decreased expression of NFKBIA mRNA (PMID 17093179)
- [Dietary Carbohydrates co-treated with Acetaminophen] results in decreased expression of PDCD4 mRNA (PMID 17093179)
- PLIN1 gene SNP affects the susceptibility to Dietary Carbohydrates (PMID 16732014)
- [Dietary Fats co-treated with Dietary Carbohydrates] affects the expression of PNPLA2 protein (PMID 22551950)
- [Dietary Carbohydrates co-treated with Acetaminophen] results in decreased expression of PRKCH mRNA (PMID 17093179)
- [Dietary Carbohydrates co-treated with Acetaminophen] results in decreased expression of PRKCQ mRNA (PMID 17093179)
- [Dietary Carbohydrates co-treated with Acetaminophen] results in increased expression of PSAP mRNA (PMID 17093179)
- [Dietary Carbohydrates co-treated with Acetaminophen] results in increased expression of PYGL mRNA (PMID 17093179)
- [Dietary Carbohydrates co-treated with Acetaminophen] results in decreased expression of RASGRP1 mRNA (PMID 17093179)
- [Dietary Carbohydrates co-treated with Acetaminophen] results in decreased expression of SCP2 mRNA (PMID 17093179)
- [Dietary Carbohydrates co-treated with Acetaminophen] results in increased expression of SIGLEC5 mRNA (PMID 17093179)
- [Dietary Fats co-treated with Dietary Carbohydrates] results in increased expression of SOCS3 protein (PMID 21289251)
- [Resveratrol co-treated with Plant Extracts] inhibits the reaction [[Dietary Fats co-treated with Dietary Carbohydrates] results in increased expression of SOCS3 protein] (PMID 21289251)
- [Resveratrol co-treated with Polyphenols] inhibits the reaction [[Dietary Fats co-treated with Dietary Carbohydrates] results in increased expression of SOCS3 protein] (PMID 21289251)
- [Dietary Carbohydrates co-treated with Acetaminophen] results in increased expression of TNFSF13 mRNA (PMID 17093179)

Effects on cell and tissue processes:
- Dietary Carbohydrates results in decreased lead ion transport, in Blood (PMID 23238610)
- [Dietary Carbohydrates results in decreased lead ion transport] which results in decreased abundance of Lead, in Blood (PMID 23238610)
- Dietary Carbohydrates results in decreased metal ion transport, in Blood (PMID 23238610)
- [Dietary Carbohydrates results in decreased metal ion transport] which results in decreased abundance of Mercury, in Blood (PMID 23238610)
